Regulated entity: VDAC1
Type: protein
Organism: Homo sapiens
Identifier: P21796
Protein name: Non-selective voltage-gated ion channel VDAC1

Curated causal relations that act on it:
1. BAX (Apoptosis regulator BAX) up-regulates the activity of VDAC1 by binding.
  Evidence (PMID 10365962): The recombinant pro-apoptotic proteins Bax and Bak accelerate the opening of VDAC
2. FAM162A (Protein FAM162A) up-regulates the activity of VDAC1 by binding.
  Evidence (PMID 15082785; Homo sapiens, PC-3 cell): HGTD-P was coprecipitated with VDAC but not with ANT or cyclophilin D (Fig. 7A, left upper panel). However, it is not clear at present whether HGTD-P participates directly in channel formation in association with VDAC or modulates its channel-forming activity.
3. TSPO2 (Translocator protein 2) up-regulates the activity of VDAC1 by binding.
  Evidence (PMID 30061676; Homo sapiens, erythrocyte): Our results demonstrate the existence of a VDAC-TSPO2-ANT complex that mediates ATP release from RBCs. We previously demonstrated that the translocase protein TSPO2 together with the voltage-dependent anion channel (VDAC) and adenine nucleotide transporter (ANT) were involved in a membrane transport complex in human red blood cells (RBCs). . The present results show that TSPO ligands induce polymerization of VDAC, coupled to activation of ATP release by a supramolecular complex involving VDAC, TSPO2 and ANT.
4. BCL2L1 (Bcl-2-like protein 1) down-regulates the activity of VDAC1 by binding.
  Evidence (PMID 10365962): The anti-apoptotic protein Bcl-x(L) closes VDAC by binding to it directly
5. SOD1 (Superoxide dismutase [Cu-Zn]) down-regulates the activity of VDAC1 by binding.
  Evidence (PMID 20797535; Mus musculus, spinal cord; P00441:p.Gly38Arg (mutation causing interaction)): Misfolded Mutant SOD1 Directly Inhibits VDAC1 Conductance in a Mouse Model of Inherited ALS With conformation-specific antibodies, we now demonstrate that misfolded mutant SOD1 binds directly to the voltage-dependent anion channel (VDAC1), an integral membrane protein imbedded in the outer mitochondrial membrane.
6. NEK1 (Serine/threonine-protein kinase Nek1) down-regulates VDAC1 by phosphorylation at Ser193 (DGTEFGGsIYQKVNK).
  Evidence (PMID 20230784; Homo sapiens): Nek1 phosphorylates vdac1 on ser193. Wild-type vdac1 assumes an open configuration, but closes and prevents cytochrome c efflux when phosphorylated by nek1. A vdac1-ser193ala mutant, which cannot be phosphorylated by nek1 under identical conditions, remains open and constitutively allows cytochrome c efflux.
7. SGK1 (Serine/threonine-protein kinase Sgk1) down-regulates the quantity of VDAC1 by phosphorylation at Ser104 (LTFDSSFsPNTGKKN).
  Evidence (PMID 30929899; Homo sapiens): As hypothesized based upon our observation that activated SGK-1 reduces VDAC-1 protein levels, sgk-1 overexpression normalizes the shortened lifespan of vdac-1 transgenics . Taken together, these data indicate that Ser104 phosphorylation of VDAC1 by SGK1 increases its ubiquitination and subsequent cellular clearance.